Regulon: ArgR regulon
Species: Listeria welshimeri serovar 6b str. SLCC5334
Database: RegPrecise 3
Biological process: Arginine biosynthesis
Effector: Arginine
Regulator family: ArgR
Regulator locus tag: lwe1382
Regulog: ArgR - Listeriaceae
Regulator type: Transcription factor
Regulation mode: repressor (activator)
Size: 7 genes in 2 operons
Method: comparative genomics reconstruction; positions are relative to the first gene's start codon

Regulated operons:
Operon argC-argJ-argB-argD-argF
  Site: CTTTATAAATATACAT at -62 (score 4.8)
  argC (lwe1604): N-acetyl-gamma-glutamyl-phosphate reductase (EC 1.2.1.38)
  argJ (lwe1603): Glutamate N-acetyltransferase (EC 2.3.1.35) / N-acetylglutamate synthase (EC 2.3.1.1)
  argB (lwe1602): Acetylglutamate kinase (EC 2.7.2.8)
  argD (lwe1601): Acetylornithine aminotransferase (EC 2.6.1.11)
  argF (lwe1600): Ornithine carbamoyltransferase (EC 2.1.3.3)
Operon argG-argH
  Sites: ATGTATTTTTAAACAT at -114 (score 4.6); GTTAATATAAATACAA at -50 (score 4.4); TTGTATATTTATGAAT at -30 (score 4.9)
  argG (lwe2111): Argininosuccinate synthase (EC 6.3.4.5)
  argH (lwe2112): Argininosuccinate lyase (EC 4.3.2.1)
